# phosphonate transport system permease protein
KEGG ortholog K02042
Symbol: phnE

Pathways:
* ABC transporters (map02010)

Functional classification:
* KEGG Orthology (KO) > Brite Hierarchies > Protein families: signaling and cellular processes > Transporters
* Transporters > ABC transporters, prokaryotic type > Phosphate and amino acid transporters > Phosphonate transporter

Genes in model organisms:
* Pseudomonas aeruginosa PAO1: PA3315, PA3316, phnE

Cross-references:
* COG: COG3639
* TC: 3.A.1.9

References:
* Metcalf WW and Wanner BL. Mutational analysis of an Escherichia coli fourteen-gene operon for phosphonate degradation, using TnphoA' elements. J Bacteriol 175:3430-42 (1993) PMID:8388873
* Makino K et al. Molecular analysis of the cryptic and functional phn operons for phosphonate use in Escherichia coli K-12. J Bacteriol 173:2665-72 (1991) PMID:1840580
* Gebhard S et al. The Phn system of Mycobacterium smegmatis: a second high-affinity ABC-transporter for phosphate. Microbiology 152:3453-65 (2006) doi:10.1099/mic.0.29201-0
